ModelSEED biochemistry: EC 1.5.1 (part 2 of 2)

150 reactions.

L-1-Pyrroline-3-hydroxy-5-carboxylate:NADP+ oxidoreductase (rxn03072): 2 H2O + NADP + 3-Hydroxy-L-1-pyrroline-5-carboxylate <=> NADPH + H+ + 4-Hydroxy-L-glutamate. EC 1.5.1.12; KEGG R04445
L-erythro-4-Hydroxyglutamate:NAD+ oxidoreductase (rxn03424): H2O + NAD + L-4-Hydroxyglutamatesemialdehyde => NADH + 2 H+ + 4-Hydroxy-L-glutamate. EC 1.5.1.12, 1.5.99.8; dG'0 -8.6 +/- 0.4 kcal/mol (eQuilibrator); KEGG R05051; BiGG _4HGLSD; also called L-4-hydroxyglutamatesemialdehydedehydrogenase
L-erythro-4-Hydroxyglutamate:NAD+ oxidoreductase (rxn06840): H2O + NADH + L-4-Hydroxyglutamatesemialdehyde => NAD + 4 H+ + 4-Hydroxy-L-glutamate. EC 1.5.1.12, 1.5.99.8; not balanced as written (CI:-4)
1-pyrroline-5-carboxylate dehydrogenase (rxn20649): 2 H2O + NAD + 1-Pyrroline-5-carboxylate => NADH + L-Glutamate + H+. EC 1.5.1.12; KEGG R00707; MetaCyc PYRROLINECARBDEHYDROG-RXN, RXN-11632; BiGG P5CD, P5CDm, U41; Rhea 16417, 16418, 16419, 16420; also called (S)-1-pyrroline-5-carboxylate:NAD+ oxidoreductase; 1-pyrroline-5-carboxylatedehydrogenase; Hypothetical enzyme; L-1-Pyrroline-5-carboxylate:NAD+ oxidoreductase; obsolete duplicate of rxn00503, rxn32901
pyrroline-5-carboxylic acid dehydrogenase (rxn22005): 2 H2O + 1-Pyrroline-5-carboxylate + NAD-P-OR-NOP <=> L-Glutamate + H+ + NADH-P-OR-NOP. EC 1.5.1.12; MetaCyc RXN-11632; also called (S)-1-pyrroline-5-carboxylate:NAD+ oxidoreductase; 1-pyrroline dehydrogenase; 1-pyrroline-5-carboxylate dehydrogenase; 1-pyrroline-5-carboxylate:NAD+ oxidoreductase
L-1-pyrroline-3-hydroxy-5-carboxylate dehydrogenase (rxn27940): 2 H2O + NAD + 3-Hydroxy-L-1-pyrroline-5-carboxylate <=> NADH + H+ + L-erythro-4-Hydroxyglutamate. EC 1.5.1.12; KEGG R04444; MetaCyc HYDROXYPYRROLINEDEH-RXN; BiGG PHCDm; Rhea 31155, 31156, 31157, 31158; also called 1-pyrroline-5-carboxylate dehydrogenase; L-1-pyrroline-3-hydroxy-5-carboxylate:NAD+ oxidoreductase
RXN-11632.m (rxn28198): 2 H2O + 1-Pyrroline-5-carboxylate + NAD-P-OR-NOP <=> L-Glutamate + H+ + NADH-P-OR-NOP. EC 1.5.1.12; MetaCyc RXN-11632; also called (S)-1-pyrroline-5-carboxylate:NAD+ oxidoreductase; 1-pyrroline dehydrogenase; 1-pyrroline-5-carboxylate dehydrogenase; 1-pyrroline-5-carboxylate:NAD+ oxidoreductase; obsolete duplicate of rxn22005, rxn28336, rxn28337
RXN-11632.m.araexp.NADP_NADPH (rxn28199): 2 H2O + NADP + 1-Pyrroline-5-carboxylate => NADPH + L-Glutamate + H+. EC 1.5.1.12; KEGG R00708; MetaCyc RXN-11632; Rhea 24882, 24883, 24884, 24885; also called (S)-1-pyrroline-5-carboxylate:NAD+ oxidoreductase; (S)-1-pyrroline-5-carboxylate:NADP+ oxidoreductase; 1-pyrroline dehydrogenase; 1-pyrroline-5-carboxylate dehydrogenase; obsolete duplicate of rxn00504, rxn33563
RXN-7183.c (rxn28336): 2 H2O + 1-Pyrroline-5-carboxylate + NAD-P-OR-NOP <=> L-Glutamate + H+ + NADH-P-OR-NOP. EC 1.5.1.12; MetaCyc RXN-11632; also called (S)-1-pyrroline-5-carboxylate:NAD+ oxidoreductase; 1-pyrroline dehydrogenase; 1-pyrroline-5-carboxylate dehydrogenase; 1-pyrroline-5-carboxylate:NAD+ oxidoreductase; obsolete duplicate of rxn22005, rxn28198, rxn28337
RXN-7183.m (rxn28337): 2 H2O + 1-Pyrroline-5-carboxylate + NAD-P-OR-NOP <=> L-Glutamate + H+ + NADH-P-OR-NOP. EC 1.5.1.12; MetaCyc RXN-11632; also called (S)-1-pyrroline-5-carboxylate:NAD+ oxidoreductase; 1-pyrroline dehydrogenase; 1-pyrroline-5-carboxylate dehydrogenase; 1-pyrroline-5-carboxylate:NAD+ oxidoreductase; obsolete duplicate of rxn22005, rxn28198, rxn28336
RXNQT-4140.c (rxn28900): H2O + NAD-P-OR-NOP + l-delta1-pyrroline_5-carboxylate <=> L-Glutamate + H+ + NADH-P-OR-NOP. EC 1.5.1.12; not balanced as written (MI:H:1/O:1|CI:-1)
L-4-hydroxyglutamate semialdehyde dehydrogenase, mitochondrial (rxn30330): H2O + NAD + L-4-Hydroxyglutamatesemialdehyde => NADH + 2 H+ + L-erythro-4-Hydroxyglutamate. EC 1.5.1.12; dG'0 -8.6 +/- 0.4 kcal/mol (eQuilibrator); KEGG R05051; MetaCyc RXN-14472; BiGG 4HGLSDm; Rhea 31243, 31244, 31245, 31246; also called L-4-hydroxyglutamate semialdehyde dehydrogenase; L-erythro-4-Hydroxyglutamate:NAD+ oxidoreductase
L-1-Pyrroline-3-hydroxy-5-carboxylate:NAD+ oxidoreductase (rxn31682): 2 H2O + NAD + 3-Hydroxy-L-1-pyrroline-5-carboxylate => NADH + ADP + L-erythro-4-Hydroxyglutamate. EC 1.5.1.12; not balanced as written (MI:C:10/H:11/N:5/O:10/P:2|CI:-4)
L-1-Pyrroline-3-hydroxy-5-carboxylate:NADP+ oxidoreductase (rxn31683): 2 H2O + NADP + 3-Hydroxy-L-1-pyrroline-5-carboxylate => NADPH + ADP + L-erythro-4-Hydroxyglutamate. EC 1.5.1.12; not balanced as written (MI:C:10/H:11/N:5/O:10/P:2|CI:-4)
L-1-Pyrroline-3-hydroxy-5-carboxylate:NADP+ oxidoreductase (rxn32266): 2 H2O + NADP + 3-Hydroxy-L-1-pyrroline-5-carboxylate <=> NADPH + H+ + L-erythro-4-Hydroxyglutamate. EC 1.5.1.12; KEGG R04445; Rhea 24943, 24944, 24945, 24946
L-1-Pyrroline-3-hydroxy-5-carboxylate:NADP+ oxidoreductase (rxn32270): 2 H2O + NADP + 3-Hydroxy-L-1-pyrroline-5-carboxylate <=> NADPH + H+ + L-erythro-4-Hydroxyglutamate. EC 1.5.1.12; KEGG R04445; Rhea 24943, 24944, 24945, 24946; obsolete duplicate of rxn32266
1-pyrroline-5-carboxylate dehydrogenase (rxn32901): 2 H2O + NAD + 1-Pyrroline-5-carboxylate => NADH + L-Glutamate + H+. EC 1.5.1.12; KEGG R00707; MetaCyc PYRROLINECARBDEHYDROG-RXN, RXN-11632; BiGG P5CD, P5CDm, U41; Rhea 16417, 16418, 16419, 16420; also called (S)-1-pyrroline-5-carboxylate:NAD+ oxidoreductase; 1-pyrroline-5-carboxylatedehydrogenase; Hypothetical enzyme; L-1-Pyrroline-5-carboxylate:NAD+ oxidoreductase; obsolete duplicate of rxn00503, rxn20649
L-erythro-4-Hydroxyglutamate:NAD+ oxidoreductase (rxn33493): H2O + NAD + L-4-Hydroxyglutamatesemialdehyde => NADH + 2 H+ + L-erythro-4-Hydroxyglutamate. EC 1.5.1.12; dG'0 -8.6 +/- 0.4 kcal/mol (eQuilibrator); KEGG R05051; MetaCyc RXN-14472; BiGG 4HGLSDm; Rhea 31243, 31244, 31245, 31246; also called L-4-hydroxyglutamate semialdehyde dehydrogenase; obsolete duplicate of rxn30330
(S)-1-pyrroline-5-carboxylate:NADP+ oxidoreductase (rxn33563): 2 H2O + NADP + 1-Pyrroline-5-carboxylate => NADPH + L-Glutamate + H+. EC 1.5.1.12; KEGG R00708; MetaCyc RXN-11632; Rhea 24882, 24883, 24884, 24885; also called (S)-1-pyrroline-5-carboxylate:NAD+ oxidoreductase; 1-pyrroline dehydrogenase; 1-pyrroline-5-carboxylate dehydrogenase; 1-pyrroline-5-carboxylate:NAD+ oxidoreductase; obsolete duplicate of rxn00504, rxn28199
1-pyrroline-5-carboxylate dehydrogenase (rxn33582): 2 H2O + NAD + 3-Hydroxy-L-1-pyrroline-5-carboxylate <=> NADH + H+ + L-erythro-4-Hydroxyglutamate. EC 1.5.1.12; KEGG R04444; MetaCyc HYDROXYPYRROLINEDEH-RXN; BiGG PHCDm; Rhea 31155, 31156, 31157, 31158; also called L-1-pyrroline-3-hydroxy-5-carboxylate dehydrogenase; L-1-pyrroline-3-hydroxy-5-carboxylate:NAD+ oxidoreductase; obsolete duplicate of rxn27940
5,10-methylenetetrahydrofolate:NAD+ oxidoreductase (rxn00906): NAD + 5-10-Methylenetetrahydrofolate <=> NADH + 5-10-Methenyltetrahydrofolate. EC 1.5.1.15; dG'0 2.7 +/- 1.9 kcal/mol (openTECR); KEGG R01218; MetaCyc 1.5.1.15-RXN; BiGG MTD1, MTHFD2, MTHFD2i; Rhea 22892, 22893, 22894, 22895; also called Methylenetetrahydrofolate dehydrogenase (NAD+); Methylenetetrahydrofolate dehydrogenase [NAD+]; methylenetetrahydrofolate dehydrogenase (NAD); methylenetetrahydrofolate dehydrogenase (NAD+)
Methylenetetrahydrofolate dehydrogenase (NAD+) (rxn31886): NAD + 5-10-Methylenetetrahydrofolate <=> NADH + 5-10-Methenyltetrahydrofolate. EC 1.5.1.15; dG'0 2.7 +/- 1.9 kcal/mol (openTECR); KEGG R01218; MetaCyc 1.5.1.15-RXN; BiGG MTD1, MTHFD2, MTHFD2i; Rhea 22892, 22893, 22894, 22895; also called 5,10-methylenetetrahydrofolate:NAD+ oxidoreductase; Methylenetetrahydrofolate dehydrogenase [NAD+]; methylenetetrahydrofolate dehydrogenase (NAD); obsolete duplicate of rxn00906
unnamed reaction (rxn46986): NAD + METHYLENE-THF-GLU-N <=> NADH + 5-10-METHENYL-THF-GLU-N. EC 1.5.1.15; MetaCyc 1.5.1.15-RXN
N2-(D-1-carboxylethyl)-L-lysine:NADP+ oxidoreductase (L-lysine-forming) (rxn00314): H2O + NADP + Lysopine <=> NADPH + Pyruvate + L-Lysine + H+. EC 1.5.1.16; KEGG R00452; MetaCyc D-LYSOPINE-DEHYDROGENASE-RXN; Rhea 17625, 17626, 17627, 17628; also called (L-lysine-forming); 2-N-(D-1-carboxyethyl)-L-lysine:NADP+ oxidoreductase (L-lysine-forming); D(+)-lysopine dehydrogenase; D-lysopine dehydrogenase
2,2'-iminodipropanoate:NAD+ oxidoreductase (L-alanine-forming) (rxn00280): H2O + NAD + Alanopine <=> NADH + Pyruvate + L-Alanine + H+. EC 1.5.1.17; dG'0 8.2 +/- 0.0 kcal/mol (openTECR); KEGG R00398; MetaCyc ALANOPINE-DEHYDROGENASE-RXN; Rhea 17589, 17590, 17591, 17592; also called ADH; ALPDH; alanopine dehydrogenase; alanopine: NAD oxidoreductase
(-)-Ephedrine:NAD+ 2-oxidoreductase (rxn02580): NAD + Ephedrine <=> NADH + 2 H+ + (R)-2-Methylimino-1-phenylpropan-1-ol. EC 1.5.1.18; KEGG R03614; MetaCyc EPHEDRINE-DEHYDROGENASE-RXN; also called ephedrine dehydrogenase
N2-(D-1,3-dicarboxypropyl)-L-arginine:NADP+ oxidoreductase (L-arginine-forming) (rxn00403): H2O + NADP + D-Nopaline <=> NADPH + 2-Oxoglutarate + L-Arginine + H+. EC 1.5.1.19; KEGG R00563; MetaCyc 1.5.1.19-RXN; BiGG NOPD; Rhea 19637, 19638, 19639, 19640; also called 2-N-(D-1,3-dicarboxypropyl)-L-arginine:NADP+ oxidoreductase (L-arginine-forming); D-nopaline dehydrogenase; D-nopaline synthase; D-nopaline:NADP+ oxidoreductase (L-arginine-forming)
Nopaline synthase (rxn19374): H2O + D-Nopaline + Acceptor <=> 2-Oxoglutarate + L-Arginine + Donor-H2. EC 1.5.1.19; MetaCyc D-NOPALINE-DEHYDROGENASE-RXN; also called D-nopaline dehydrogenase; D-nopaline synthase; not balanced as written (CPDFORMERROR)
Nopaline synthase (rxn19375): H2O + D-Nopaline + Acceptor <=> 2-Oxoglutarate + L-Arginine + Donor-H2. EC 1.5.1.19; MetaCyc D-NOPALINE-DEHYDROGENASE-RXN; also called D-nopaline dehydrogenase; D-nopaline synthase; not balanced as written (CPDFORMERROR); obsolete duplicate of rxn19374
methylenetetrahydrofolate reductase 1 (MTHFR1) (rxn00909): 5-10-Methylenetetrahydrofolate + FADH2 <=> FAD + 5-Methyltetrahydrofolate. EC 1.5.1.20, 1.7.99.5; dG'0 -5.3 +/- 0.8 kcal/mol (eQuilibrator); also called 5,10-methylenetetrahydrofolate reductase; 5-Methyltetrahyfrofolate:(acceptor) oxidoreductase
5-methyltetrahydrofolate:NADP+ oxidoreductase (rxn00910): NADP + 5-Methyltetrahydrofolate <=> NADPH + H+ + 5-10-Methylenetetrahydrofolate. EC 1.5.1.20; KEGG R01224; BiGG MET12, MET13, MTHFR1, MTHFR3; Rhea 19817, 19818, 19819, 19820; also called 5,10-methylenetetrahydrofolate reductase (FADH)-(NADP); 5,10-methylenetetrahydrofolate reductase (NADP); 5,10-methylenetetrahydrofolatereductase (NADPH); MTHFR
5-methyltetrahydrofolate:NAD+ oxidoreductase (rxn04954): NAD + 5-Methyltetrahydrofolate <=> NADH + H+ + 5-10-Methylenetetrahydrofolate. EC 1.5.1.20; KEGG R07168; MetaCyc 1.5.1.20-RXN; BiGG MTHFR2; Rhea 19821, 19822, 19823, 19824; also called 5,10-CH2-H4folate reductase; 5,10-methylenetetrahydrofolate reductase; 5,10-methylenetetrahydrofolate reductase (FADH2); 5,10-methylenetetrahydrofolate reductase (NADH)
methylenetetrahydrofolate reductase (NADPH2) (rxn17243): NAD + 5-Methyltetrahydrofolate <=> NADH + H+ + 5-10-Methylenetetrahydrofolate. EC 1.5.1.20; KEGG R07168; MetaCyc 1.5.1.20-RXN; BiGG MTHFR2; Rhea 19821, 19822, 19823, 19824; also called 5,10-CH2-H4folate reductase; 5,10-methylenetetrahydrofolate reductase; 5,10-methylenetetrahydrofolate reductase (FADH2); 5,10-methylenetetrahydrofolate reductase (NADH); obsolete duplicate of rxn04954, rxn35346
Methylenetetrahydrofolate reductase 1 (rxn30157): NADP + 5-Methyltetrahydrofolate <=> NADPH + H+ + 5-10-Methylenetetrahydrofolate. EC 1.5.1.20; KEGG R01224; BiGG MET12, MET13, MTHFR1, MTHFR3; Rhea 19817, 19818, 19819, 19820; also called 5,10-methylenetetrahydrofolate reductase (FADH)-(NADP); 5,10-methylenetetrahydrofolate reductase (NADP); 5,10-methylenetetrahydrofolatereductase (NADPH); 5-methyltetrahydrofolate:NADP+ oxidoreductase; obsolete duplicate of rxn00910, rxn31870
5,10-methylenetetrahydrofolate reductase (FADH)-(NADP) (rxn31870): NADPH + H+ + 5-10-Methylenetetrahydrofolate <=> NADP + 5-Methyltetrahydrofolate. EC 1.5.1.20; KEGG R01224; BiGG MET12, MET13, MTHFR1, MTHFR3; Rhea 19817, 19818, 19819, 19820; also called 5,10-methylenetetrahydrofolate reductase (NADP); 5,10-methylenetetrahydrofolatereductase (NADPH); 5-methyltetrahydrofolate:NADP+ oxidoreductase; MTHFR; obsolete duplicate of rxn00910, rxn30157
5-methyltetrahydrofolate:NAD+ oxidoreductase (rxn35346): NADH + H+ + 5-10-Methylenetetrahydrofolate <=> NAD + 5-Methyltetrahydrofolate. EC 1.5.1.20; KEGG R07168; MetaCyc 1.5.1.20-RXN; BiGG MTHFR2; Rhea 19821, 19822, 19823, 19824; also called 5,10-CH2-H4folate reductase; 5,10-methylenetetrahydrofolate reductase; 5,10-methylenetetrahydrofolate reductase (FADH2); 5,10-methylenetetrahydrofolate reductase (NADH); obsolete duplicate of rxn04954, rxn17243
unnamed reaction (rxn47086): NAD + 5-METHYL-THF-GLU-N <=> NADH + H+ + METHYLENE-THF-GLU-N. EC 1.5.1.20; MetaCyc 1.5.1.20-RXN, RXN-22438
N-(carboxymethyl)-D-alanine:NAD+ oxidoreductase (glycine-forming) (rxn00271): H2O + NAD + N-(Carboxymethyl)-D-alanine <=> NADH + Pyruvate + Glycine + H+. EC 1.5.1.22; KEGG R00368; MetaCyc STROMBINE-DEHYDROGENASE-RXN; Rhea 14061, 14062, 14063, 14064; also called N-(carboxymethyl)-D-alanine: NAD+ oxidoreductase; strombine dehydrogenase; strombine[N-(carboxymethyl)-D-alanine]dehydrogenase
tauropine:NAD+ oxidoreductase (taurine-forming) (rxn01232): H2O + NAD + Tauropine <=> NADH + Pyruvate + H+ + Taurine. EC 1.5.1.23; KEGG R01683; MetaCyc TAUROPINE-DEHYDROGENASE-RXN; Rhea 12580, 12581, 12582, 12583; also called 2-N-(D-1-carboxyethyl)taurine:NAD+ oxidoreductase (taurine-forming); N2-(D-1-carboxyethyl)taurine:NAD+ oxidoreductase (taurine-forming); tauropine dehydrogenase
N5-(L-1-carboxyethyl)-L-ornithine:NADP+ oxidoreductase (L-ornithine-dorming) (rxn00466): H2O + NADP + N5-(L-1-Carboxyethyl)-L-ornithine <=> NADPH + Pyruvate + Ornithine + H+. EC 1.5.1.24; KEGG R00666; MetaCyc 1.5.1.24-RXN; Rhea 18661, 18662, 18663, 18664; also called (L-ornithine-dorming); 5-N-(L-1-carboxyethyl)-L-ornithine:NADP+ oxidoreductase (L-ornithine-forming); N5-(L-1-carboxyethyl)-L-ornithine:NADP+ oxidoreductase; N5-(L-1-carboxyethyl)-L-ornithine:NADP+ oxidoreductase (L-ornithine-forming)
thiomorpholine-3-carboxylate:NAD+ 5,6-oxidoreductase (rxn03014): NAD + Thiomorpholine 3-carboxylate <=> NADH + 2 H+ + 3,4-Dehydrothiomorpholine-3-carboxylate. EC 1.5.1.25; KEGG R04339; MetaCyc 1.5.1.25-RXN; also called ketimine reductase; ketimine-reducing enzyme; thiomorpholine-3-carboxylate:NAD(P)+ 5,6-oxidoreductase; thiomorpholine-carboxylate dehydrogenase
thiomorpholine-3-carboxylate:NADP+ 5,6-oxidoreductase (rxn03015): NADP + Thiomorpholine 3-carboxylate <=> NADPH + 2 H+ + 3,4-Dehydrothiomorpholine-3-carboxylate. EC 1.5.1.25; KEGG R04340; MetaCyc 1.5.1.25-RXN; also called ketimine reductase; ketimine-reducing enzyme; thiomorpholine-3-carboxylate:NAD(P)+ 5,6-oxidoreductase; thiomorpholine-carboxylate dehydrogenase
ketimine reductase (rxn17244): Thiomorpholine 3-carboxylate + NAD-P-OR-NOP <=> 2 H+ + 3,4-Dehydrothiomorpholine-3-carboxylate + NADH-P-OR-NOP. EC 1.5.1.25; MetaCyc 1.5.1.25-RXN; also called ketimine-reducing enzyme; thiomorpholine-3-carboxylate:NAD(P)+ 5,6-oxidoreductase; thiomorpholine-carboxylate dehydrogenase
N-(D-1-carboxyethyl)-beta-alanine:NAD+ oxidoreductase (beta-alanine-forming) (rxn00655): H2O + NAD + beta-Alanopine <=> NADH + Pyruvate + H+ + beta-Alanine. EC 1.5.1.26; KEGG R00906; MetaCyc BETA-ALANOPINE-DEHYDROGENASE-RXN; Rhea 21684, 21685, 21686, 21687; also called (beta-alanine-forming); N-(D-1-carboxyethyl)-beta-alanine:NAD+ oxidoreductase; beta-alanopine dehydrogenase
(R)-reticuline:NADP+ oxidoreductase (rxn03211): NADPH + H+ + 1,2-Dehydroreticuline => NADP + (R)-Reticuline. EC 1.5.1.27; KEGG R04695; MetaCyc 1.5.1.27-RXN; Rhea 17569, 17570, 17571, 17572; also called 1,2-dehydroreticulinium ion reductase; 1,2-dehydroreticulinium reductase (NADPH)
(2S)-2-{[1-(R)-carboxyethyl]amino}pentanoate dehydrogenase (NAD+, L-aminopentanoate-forming) (rxn02650): H2O + NAD + (2S)-2-{[1-(R)-Carboxyethyl]amino}pentanoate <=> NADH + Pyruvate + H+ + L-Norvaline. EC 1.5.1.28; KEGG R03732; MetaCyc 1.5.1.28-RXN; Rhea 21592, 21593, 21594, 21595; also called (2S)-2-{[1-(R)-carboxyethyl]amino}pentanoate dehydrogenase (NAD+,; (2S)-2-{[1-(R)-carboxyethyl]amino}pentanoate:NAD+ oxidoreductase (L-aminopentanoate-forming); L-aminopentanoate-forming); opine dehydrogenase
reduced-riboflavin:NADP+ oxidoreductase (rxn03976): NADP + Reduced riboflavin <=> NADPH + H+ + Riboflavin. EC 1.5.1.30, 1.5.1.41; KEGG R05707; MetaCyc NADPH-DEHYDROGENASE-FLAVIN-RXN, RXN-12445; BiGG FLVR; Rhea 19377, 19378, 19379, 19380; also called FMN reductase (NADPH); NADPH-FMN reductase; NADPH-dependent FMN reductase; NADPH-flavin reductase
FADH2:NADP+ oxidoreductase (rxn08459): NADPH + FAD + H+ <=> NADP + FADH2. EC 1.5.1.30, 1.5.1.45; dG'0 5.8 +/- 2.1 kcal/mol (dGPredictor); KEGG R09520; BiGG FADRx2; Rhea 30151, 30152, 30153, 30154; also called FAD reductase
reduced-riboflavin:NAD+ oxidoreductase (rxn08521): NADH + H+ + Riboflavin <=> NAD + Reduced riboflavin. EC 1.5.1.30, 1.5.1.41; KEGG R09750; MetaCyc RXN-12445; BiGG FLVR(NAD), FLVRx; Rhea 31455, 31456, 31457, 31458; also called Fre; NAD(P)H-FMN reductase (ambiguous); NAD(P)H-dependent FMN reductase (ambiguous); NAD(P)H2 dehydrogenase (FMN) (ambiguous)
(R)-tetrahydroberberine:NADP+ oxidoreductase (rxn04955): 2 NADP + (R)-Canadine <=> 2 NADPH + H+ + Berberine. EC 1.5.1.31; KEGG R07169; MetaCyc 1.5.1.31-RXN; Rhea 21268, 21269, 21270, 21271; also called (R)-canadine synthase; berberine reductase
1,2-dihydrovomilenine:NADP+ oxidoreductase (rxn04108): NADP + 1,2-Dihydrovomilenine <=> NADPH + H+ + Vomilenine. EC 1.5.1.32; KEGG R05878; MetaCyc 1.5.1.32-RXN; Rhea 16409, 16410, 16411, 16412; also called vomilenine reductase
5,6,7,8-Tetrahydrobiopterin:NADP+ oxidoreductase (rxn01323): 2 NADP + Tetrahydrobiopterin <=> 2 NADPH + 2 H+ + Biopterin. EC 1.5.1.33; KEGG R01812; MetaCyc 1.1.1.253-RXN; Rhea 19509, 19510, 19511, 19512
PTR1 (rxn16871): 2 NADP + TETRA-H-BIOPTERIN <=> 2 NADPH + 2 H+ + Biopterin. EC 1.5.1.33; MetaCyc 1.1.1.253-RXN; also called 5,6,7,8-tetrahydrobiopterin:NADP+ oxidoreductase; pteridine reductase; pteridine reductase 1
5,6,7,8-tetrahydrobiopterin:NAD+ oxidoreductase (rxn01313): NAD + Tetrahydrobiopterin => NADH + H+ + Dihydrobiopterin. EC 1.5.1.34, 1.6.99.7; KEGG R01793; BiGG DHPR, DHPRx; Rhea 32251, 32252, 32253, 32254; also called NADH:6,7-dihydropteridine oxidoreductase; dihydropteridine reductase
5,6,7,8-tetrahydrobiopterin:NADP+ oxidoreductase (rxn01314): NADP + Tetrahydrobiopterin => NADPH + H+ + Dihydrobiopterin. EC 1.5.1.34; KEGG R01794; BiGG HPDOAi; Rhea 32247, 32248, 32249, 32250; also called NADPH:6,7-dihydropteridine oxidoreductase
5,6,7,8-tetrahydropteridine:NAD+ oxidoreductase (rxn05087): NADH + H+ + Dihydropteridine => NAD + Tetrahydropteridine. EC 1.5.1.34; KEGG R07354; MetaCyc 1.5.1.34-RXN; Rhea 17869, 17870, 17871, 17872; also called 5,6,7,8-tetrahydropteridine:NAD(P)+ oxidoreductase; 5,6,7,8-tetrahydropteridine:NAD(P)H+ oxidoreductase; 5,6,7,8-tetrahydropteridine:NADH+ oxidoreductase; 6,7-dihydropteridine reductase
5,6,7,8-tetrahydropteridine:NADP+ oxidoreductase (rxn05088): NADPH + H+ + Dihydropteridine => NADP + Tetrahydropteridine. EC 1.5.1.34; KEGG R07355; MetaCyc 1.5.1.34-RXN; Rhea 17865, 17866, 17867, 17868; also called 5,6,7,8-tetrahydropteridine:NAD(P)+ oxidoreductase; 5,6,7,8-tetrahydropteridine:NAD(P)H+ oxidoreductase; 5,6,7,8-tetrahydropteridine:NADPH+ oxidoreductase; 6,7-dihydropteridine reductase
6,7-dihydropteridine:NAD(P)H oxidoreductase (rxn17245): Tetrahydropteridine + NAD-P-OR-NOP <=> H+ + Dihydropteridine + NADH-P-OR-NOP. EC 1.5.1.34; MetaCyc 1.5.1.34-RXN; also called 5,6,7,8-tetrahydropteridine:NAD(P)+ oxidoreductase; 5,6,7,8-tetrahydropteridine:NAD(P)H+ oxidoreductase; 6,7-dihydropteridine reductase; DHPR
RXN-7909.c (rxn24516): NAD + TETRA-H-BIOPTERIN <=> NADH + H+ + BIOPTERIN. EC 1.5.1.34; dG'0 7.7 +/- 0.4 kcal/mol (eQuilibrator); MetaCyc RXN-7909
flavin:NAD+ oxidoreductase (rxn16505): NAD + Reduced flavin <=> NADH + 2 H+ + Flavin. EC 1.5.1.36; KEGG R09662
flavin reductase (NADH) (rxn22911): NAD + Reduced-Flavins <=> NADH + 2 H+ + Oxidized-. EC 1.5.1.36; MetaCyc RXN-12446; also called NADH-dependent flavin reductase; flavin:NAD+ oxidoreductase; flavin:NADH oxidoreductase
unnamed reaction (rxn43793): NAD + Reduced-Flavins <=> NADH + 2 H+ + Flavin. EC 1.5.1.36; MetaCyc RXN-12446
FADH2:NAD+ oxidoreductase (rxn08458): NADH + FAD + H+ <=> NAD + FADH2. EC 1.5.1.37; dG'0 5.8 +/- 2.1 kcal/mol (dGPredictor); KEGG R09748; MetaCyc RXN-8506; BiGG FADRx; Rhea 30147, 30148, 30149, 30150; also called FAD reductase; FAD reductase (NADH); NADH-FAD reductase; NADH-dependent FAD reductase
FMNH2:NAD(P)+ oxidoreductase (rxn19711): FMNH2 + NAD-P-OR-NOP <=> FMN + H+ + NADH-P-OR-NOP. EC 1.5.1.39; MetaCyc FMNREDUCT-RXN; also called FMN reductase [NAD(P)H]; FRG
reduced coenzyme F420:NADP+ oxidoreductase (rxn16596): NADP + Reduced coenzyme F420 <=> NADPH + H+ + Coenzyme F420. EC 1.5.1.40; KEGG R09749
8-hydroxy-5-deazaflavin:NADPH oxidoreductase (rxn22913): NADP + Reduced coenzyme F420 <=> NADPH + H+ + coenzyme F420-2. EC 1.5.1.40; MetaCyc RXN-12450; also called 8-OH-5dFl:NADPH oxidoreductase; reduced coenzyme F420:NADP+ oxidoreductase
unnamed reaction (rxn48291): NADP + Reduced-Factor-F420 <=> NADPH + H+ + Oxidized-Factor-F420. EC 1.5.1.40; MetaCyc RXN-12450
Fre (rxn22910): Reduced riboflavin + NAD-P-OR-NOP <=> H+ + Riboflavin + NADH-P-OR-NOP. EC 1.5.1.41; MetaCyc RXN-12445; also called NAD(P)H-FMN reductase (ambiguous); NAD(P)H-dependent FMN reductase (ambiguous); NAD(P)H2 dehydrogenase (FMN) (ambiguous); NAD(P)H2:FMN oxidoreductase (ambiguous)
festuclavine:NAD+ oxidoreductase (rxn40052): NADH + H+ + 6,8-Dimethyl-6,7-didehydroergoline => NAD + Festuclavine. EC 1.5.1.44; KEGG R10163; MetaCyc RXN-13478; Rhea 34055, 34056, 34057, 34058
unnamed reaction (rxn41304): FADH2 + NAD-P-OR-NOP <=> FAD + H+ + NADH-P-OR-NOP. EC 1.5.1.45; MetaCyc RXN-13750
agroclavine:NADP+ oxidoreductase (rxn40088): NADPH + H+ + 6,8-Dimethyl-6,7,8,9-tetradehydroergoline => NADP + Agroclavine. EC 1.5.1.46; KEGG R10229; MetaCyc RXN-11390; Rhea 34059, 34060, 34061, 34062
R03388 (rxn02430): NADP + H4MPT <=> NADPH + H+ + 7,8-Dihydromethanopterin. EC 1.5.1.47; KEGG R03388; Rhea 35819, 35820, 35821, 35822; also called 5,6,7,8-tetrahydromethanopterin 5,6-oxidoreductase
dihydromethanopterin reductase (rxn47358): H4MPT + NAD-P-OR-NOP <=> H+ + 7,8-Dihydromethanopterin + NADH-P-OR-NOP. EC 1.5.1.47; MetaCyc RXN-10029
(R)-2-methylpyrrolidine:NADP+ 2-oxidoreductase (rxn40464): NADP + (R)-2-Methylpyrrolidine <=> NADPH + 2 H+ + 2-Methyl-1-pyrroline. EC 1.5.1.48; KEGG R10730; MetaCyc RXN-15301; Rhea 41404, 41405, 41406, 41407
unnamed reaction (rxn42356): H2O + NAD + N-[(2S)-2-amino-2-carboxyethyl]-L-glutamate <=> NADH + 2-Oxoglutarate + H+ + L-2,3-Diaminopropionate. EC 1.5.1.51; MetaCyc RXN-18393; Rhea 51928, 51929, 51930, 51931